MNXR105836: Y+LAT2 Utilized transport

Reaction: Na(+) (MNXM27) [side 1] + L-glutamine (MNXM37) [side 1] + L-ornithine (MNXM741175) [side 2] = Na(+) (MNXM27) [side 2] + L-glutamine (MNXM37) [side 2] + L-ornithine (MNXM741175) [side 1]
Mass and charge balanced. Transport between compartments.
Compounds:
- Na(+) (MNXM27; chebi:29101), Na, charge 1, SMILES [Na+]
- L-glutamine (MNXM37; chebi:58359), C5H10N2O3, charge 0, SMILES NC(=O)CC[C@H]([NH3+])C(=O)[O-]
- L-ornithine (MNXM741175; chebi:46911), C5H13N2O2, charge 1, SMILES [NH3+]CCC[C@H]([NH3+])C(=O)[O-]

The same reaction in each source database:
- BiGG r1924 (Y+LAT2 Utilized transport): L-Glutamine [cytosol] + Sodium [cytosol] + Ornithine [extracellular] = Ornithine [cytosol] + L-Glutamine [extracellular] + Sodium [extracellular]
- VMH r1924: Sodium [extracellular] + Ornithine [cytosol] + L-glutamine [extracellular] => Sodium [cytosol] + L-glutamine [cytosol] + Ornithine [extracellular]
